MNXR175015: xenobiotic-transporting ATPase

Reaction: H(+) [side 1] + ADP [side 1] + streptothricin D [side 2] + phosphate [side 1] = ATP [side 1] + streptothricin D [side 1] + H2O [side 1]
Mass and charge balanced. Transport between compartments.
Compounds:
- H(+) (MNXM1; mnx:PROTON), H, charge 1, SMILES [H+]
- ADP (MNXM40333; chebi:456216), C10H12N5O10P2, charge -3, SMILES NC1=NC=NC2=C1N=CN2[C@@H]1O[C@H](COP(=O)([O-])OP(=O)([O-])[O-])[C@@H](O)[C@H]1O
- streptothricin D (MNXM739146; chebi:60829), C31H63N12O10, charge 5, SMILES NC(=O)O[C@@H]1[C@@H](O)[C@@H](NC(=O)C[C@@H]([NH3+])CCCNC(=O)C[C@@H]([NH3+])CCCNC(=O)C[C@@H]([NH3+])CCC[NH3+])[C@H](/[NH+]=C2\N[C@@H]3[C@H](O)CNC(=O)[C@H]3N2)O[C@@H]1CO
- phosphate (MNXM9; chebi:43474), HO4P, charge -2, SMILES [H]OP(=O)([O-])[O-]
- ATP (MNXM3; chebi:30616), C10H12N5O13P3, charge -4, SMILES NC1=NC=NC2=C1N=CN2[C@@H]1O[C@H](COP(=O)([O-])OP(=O)([O-])OP(=O)([O-])[O-])[C@@H](O)[C@H]1O
- H2O (WATER; mnx:WATER), H2O, charge 0, SMILES [H]O[H]
EC numbers: 3.6.3.44 (Transferred entry: 7.6.2.2)

The same reaction in each source database:
- ModelSEED rxn18712 (xenobiotic-transporting ATPase; 3.6.3.44-RXN.ce.metaexp.CPD-12720_CPD-12720; ATP phosphohydrolase (steroid-exporting); ATP phosphohydrolase (xenobiotic-exporting); MDR protein; P-glycoprotein; PDR protein; multidrug-resistance protein; pleiotropic-drug-resistance protein; steroid-transporting ATPase): H2O [inside] + ATP [inside] + streptothricin D [inside] = ADP [inside] + Phosphate [inside] + H+ [inside] + streptothricin D [outside]
